A KEGG BRITE hierarchy (part 1 of 2)

dsDNA-RT viruses
Hepatitis B virus
  K21037 P; Hepadnaviridae DNA polymerase / reverse transcriptase / ribonuclease H [EC:2.7.7.7 2.7.7.49 3.1.26.4]
  K23128 S; Orthohepadnavirus large envelope protein
  K23129 C; Orthohepadnavirus capsid protein
  K21854 X; Orthohepadnavirus protein X

ssRNA-RT viruses
Human T-cell leukemia virus
  K25055 RT; HTLV-1 reverse transcriptase / ribonuclease H [EC:2.7.7.49 2.7.7.7 3.1.26.4]
  K25054 PR; HTLV-1 protease [EC:3.4.23.-]
  K23017 gag; Deltaretrovirus gag polyprotein
  K23454 gag-pro-pol; Deltaretrovirus gag-pro-pol polyprotein
  K25051 MA; HTLV-1 matrix protein
  K25052 CA; HTLV-1 capsid protein
  K25053 NC; HTLV-1 nucleocapsid protein
  K25056 IN; HTLV-1 integrase
  K19259 env; Deltaretrovirus envelope glycoprotein gp62
  K24862 gp46; HTLV envelope surface glycoprotein gp46
  K24863 gp21; HTLV envelope transmembrane protein gp21
  K23018 rex; HTLV-1 rex polyprotein
  K21857 tax; Deltaretrovirus protein Tax-1
  K23069 p12I; HTLV-1 accessory protein p12I
  K23070 p13; HTLV-1 accessory protein p13
  K23068 p30II; HTLV-1 accessory protein p30II
  K23071 HBZ; HTLV-1 basic zipper factor
Human immunodeficiency virus
  K24802 RT; HIV-1 reverse transcriptase / ribonuclease H [EC:2.7.7.49 2.7.7.7 3.1.26.13]
  K22599 PR; HIV protease [EC:3.4.23.16 3.4.23.47]
  K24803 IN; HIV-1 integrase
  K22951 gag, gag-pol; HIV Gag or Gag-Pol polyprotein
  K25666 MA; HIV-1 matrix protein
  K25306 CA; HIV capsid protein
  K25664 NC; HIV-1 nucleocapsid protein
  K25667 p6gag; HIV-1 p6-gag
  K22892 vif; HIV virion infectivity factor
  K22202 vpr; HIV virus protein R
  K19258 tat; HIV protein Tat
  K25665 rev; HIV protein Rev
  K22890 vpu; HIV-1 protein Vpu
  K25997 vpx; HIV-2 protein Vpx
  K19287 env, gp160; HIV envelope glycoprotein gp160
  K24266 gp120; HIV envelope glycoprotein gp120
  K24801 gp41; HIV transmembrane fusion protein gp41
  K22891 nef; HIV protein Nef
Rous sarcoma virus
  K23453 src; RSV tyrosine-protein kinase transforming protein Src [EC:2.7.10.2]

dsRNA viruses
Rotavirus
  K25309 VP1; Rotavirus RNA-directed RNA polymerase [EC:2.7.7.48]
  K25310 VP3; Rotavirus protein VP3 [EC:3.1.4.- 2.7.7.50 2.1.1.56]
  K24598 VP2; Rotavirus core capsid protein VP2
  K24597 VP6; Rotavirus inner capsid protein VP6
  K19249 VP4; Rotavirus outer capsid protein VP4
  K24596 VP7; Rotavirus outer capsid protein VP7
  K24592 NSP1-1; Rotavirus nonstructural protein 1-1
  K27143 NSP1; Rotavirus non-structural protein 1
  K27144 NSP2; Rotavirus non-structural protein 2 [EC:3.6.4.-]
  K27145 NSP3; Rotavirus non-structural protein 3
  K27146 NSP4; Rotavirus non-structural glycoprotein 4
  K27147 NSP5; Rotavirus non-structural protein 5
Seadornavirus
  K26261 S1; Seadornavirus RNA-directed RNA polymerase VP1 [EC:2.7.7.48]
Orbivirus
  K26262 VP1; Orbivirus RNA-directed RNA polymerase [EC:2.7.7.48]
Coltivirus
  K25311 VP1; Coltivirus RNA-directed RNA polymerase [EC:2.7.7.48]
  K25312 VP2; Coltivirus RNA methyltransferase VP2 [EC:2.1.1.-]
  K25313 VP3; Coltivirus protein VP3
Dinovernavirus
  K26263 S2; Dinovernavirus RNA-directed RNA polymerase VP2 [EC:2.7.7.48]
Aquareovirus/Orthoreovirus
  K26264 S2; Aquareovirus/Orthoreovirus RNA-directed RNA polymerase VP2 [EC:2.7.7.48]
  K26438 S3; Aquareovirus major inner capsid protein VP3 [EC:5.6.2.-]
  K24593 p14; Orthoreovirus FAST protein
Picobirnaviridae
  K26265 S2; Picobirnaviridae RNA-dependent RNA polymerase [EC:2.7.7.48]
Birnaviridae
  K26268 VP1; Birnaviridae RNA-directed RNA polymerase [EC:2.7.7.48]
  K26800 VP4; Infectious pancreatic necrosis birnavirus Vp4 peptidase [EC:3.4.21.115]
Hepatitis A virus (Hepatovirus A)
  K25922 3C; Hepatitis A virus protease 3C [EC:3.4.22.28]
  K27798 HAVgp1; Hepatovirus genome polyprotein
Hepatitis C virus (Hepacivirus C)
  K22472 NS5B; Hepatitis C virus RNA-dependent RNA polymerase [EC:2.7.7.48]
  K22273 NS3; Hepatitis C virus serine protease / helicase NS3 [EC:3.4.21.98 3.6.1.15 5.6.2.6]
  K22497 NS2; Hepatitis C virus non-structural protein 2 [EC:3.4.22.-]
  K22271 Core; Hepatitis C virus core protein
  K24861 E1; Hepatitis C virus envelope glycoprotein E1
  K22272 E2; Hepatitis C virus envelope glycoprotein E2
  K19358 HCVgp1; Hepatitis C virus polyprotein
  K22274 NS4A; Hepatitis C virus non-structural protein 4A
  K22498 NS4B; Hepatitis C virus non-structural protein 4B
  K22275 NS5A; Hepatitis C virus non-structural protein 5A
Hepatitis E virus
  K27799 HEVgp01; Hepeviridae non-structural polyprotein pORF1
  K27800 HEVgp10; Hepeviridae capsid protein
Coronavirus
  K25025 nsp16; SARS coronavirus 2'-O-methyltransferase [EC:2.1.1.-]
  K25021 nsp12; Coronaviridae RNA-directed RNA polymerase [EC:2.7.7.48]
  K24546 HE; Betacoronavirus hemagglutinin-esterase [EC:3.1.1.53]
  K25023 nsp14; SARS coronavirus proofreading exoribonuclease [EC:3.1.13.-]
  K25013 nsp3; SARS coronavirus non-structural protein 3 [EC:3.4.19.12]
  K25924 nsP3; Alphacoronavirus papain-like proteinase 1/2 [EC:3.4.19.12 3.4.22.-]
  K25926 nsp5; Alphacoronavirus 3C-like proteinase [EC:3.4.22.-]
  K25022 nsp13; SARS coronavirus helicase [EC:5.6.2.5]
  K24149 pp1ab; Coronaviridae replicase polyprotein 1ab
  K25011 nsp1; SARS coronavirus host translation inhibitor nsp1
  K25012 nsp2; SARS coronavirus non-structural protein 2
  K25014 nsp4; SARS coronavirus non-structural protein 4
  K25015 nsp5; SARS coronavirus 3C-like proteinase [EC:3.4.22.69]
  K25016 nsp6; SARS coronavirus non-structural protein 6
  K25017 nsp7; SARS coronavirus non-structural protein 7
  K25018 nsp8; SARS coronavirus non-structural protein 8
  K25019 nsp9; SARS coronavirus non-structural protein 9
  K25020 nsp10; SARS coronavirus non-structural protein 10
  K25024 nsp15; SARS coronavirus uridylate-specific endoribonuclease
  K24152 S; SARS coronavirus spike glycoprotein
  K25001 S1; SARS coronavirus spike protein S1
  K25002 S2; SARS coronavirus spike protein S2
  K24324 S; MERS coronavirus spike glycoprotein
  K24325 S; Betacoronavirus (excluding SARS and MERS) spike glycoprotein
  K19254 S; Coronaviridae (excluding betacoronavirus) spike glycoprotein
  K24151 E; SARS coronavirus envelope small membrane protein
  K24150 M; SARS coronavirus membrane protein
  K24106 N; SARS coronavirus nucleocapsid protein
  K24579 3a; SARS coronavirus accessory protein 3a
  K24580 6; SARS coronavirus accessory protein 6
  K24581 7a; SARS coronavirus accessory protein 7a
  K24582 7b; SARS coronavirus accessory protein 7b
  K24583 8; SARS coronavirus accessory protein 8
  K24584 10; SARS coronavirus accessory protein 10
Alphavirus
  K26140 nsP4; Alphavirus RNA-directed RNA polymerase nsP4 [EC:2.7.7.48]
  K25929 C; Alphavirus capsid protein [EC:3.4.21.90]
  K25923 nsP2; Alphavirus protease nsP2 [EC:3.4.22.-]
  K25300 gp1; Alphavirus polyprotein P1234
  K19288 p130; Alphavirus structral polyprotein
  K25804 E1; Alphavirus spike glycoprotein E1
  K25126 E2; Alphavirus spike glycoprotein E2
Flavivirus
  K25332 NS5; Flavivirus RNA-directed RNA polymerase NS5 [EC:2.1.1.56. 2.1.1.57 2.7.7.48]
  K25328 NS3; Flavivirus serine protease NS3 catalytic subunit [EC:3.4.21.91 3.6.1.15 5.6.2.6]
  K25329 NS2B; Flavivirus serine protease subunit NS2B
  K25327 NS1; Flavivirus non-structural protein 1
  K25331 NS2A; Flavivirus non-structural protein 2A
  K25330 NS4A; Flavivirus non-structural protein 4A
  K25326 NS4B; Flavivirus non-structural protein 4B
  K25003 E; Flavivirus envelope protein E
  K25999 M; Flavivirus small envelope protein M
  K26000 C; Flavivirus capsid protein C
  K24570 POLY; Flavivirus structral polyprotein
Rubella virus
  K25925 p150; Rubella virus protease/methyltransferase p150 [EC:3.4.22.-]
  K24860 p110; Rubivirus structral polyprotein
  K25128 E1; Rubivirus spike glycoprotein E1
Enterovirus
  K00985 3D; Enterovirus RNA-directed RNA polymerase [EC:2.7.7.48]
  K25299 3C; Enterovirus protease 3C [EC:3.4.22.28]
  K25293 2A; Enterovirus protease 2A [EC:3.4.22.29]
  K01516 2C; Enterovirus protein 2C [EC:3.6.1.15]
  K25281 gp1; Enterovirus genome polyprotein
  K25928 VP0; Enterovirus capsid protein VP0
  K25127 VP1; Enterovirus C capsid protein VP1
  K25294 2B; Enterovirus protein 2B
  K25295 3AB; Enterovirus protein 3AB
  K25296 3A; Enterovirus protein 3A
  K25297 3B; Enterovirus viral protein genome-linked
  K25298 3CD; Enterovirus protein 3CD
Norovirus
  K25323 NS7; Norovirus RNA-directed RNA polymerase [EC:2.7.7.48]
  K25325 NS6; Norovirus 3C-like protease [EC:3.4.22.66]
  K25324 NS3; Norovirus NTPase [EC:3.6.1.15]
  K25320 NS1_2; Norovirus protein p48
  K25321 NS4; Norovirus protein p22
  K25322 NS5; Norovirus viral genome-linked protein
Torovirus
  K26504 HE; Torovirus hemagglutinin-esterase [EC:3.1.1.53]
Bromovirus
  K27008 ORF3b; Bromovirus capsid protein
Panicovirus
  K26517 ORF1; Panicovirus RNA-directed RNA polymerase [EC:2.7.7.48]
Alphatetraviridae
  K26394 RdRp; Alphatetraviridae methyltransferase/helicase/RNA-directed RNA polymerase [EC:2.1.1.- 2.7.7.48 5.6.2.5]
Betaflexiviridae
  K26628 ORF1; Betaflexiviridae RNA replication polyprotein
Closteroviridae
  K21077 1a-1b; Closterovirus replicase polyprotein 1ab
  K27013 ORF5; Closteroviridae minor capsid protein
Nodaviridae
  K26395 RdRp; Alphanodavirus RNA-directed RNA polymerase [EC:2.7.7.48]
  K26396 RdRp; Betanodavirus RNA-directed RNA polymerase [EC:2.7.7.48]
  K26802 alpha; Alphanodavirus capsid protein alpha [EC:3.4.23.44]
Tombusviridae
  K27053 ORF2; Tombusviridae capsid protein
  K21535 p22; Tombusvirus movement protein
Virgaviridae
  K27058 s2gp1; Virgaviridae capsid protein
  K27059 CP-CP2; Furovirus coat protein readthrough
Dianthovirus
  K26525 ORF1; Dianthovirus RNA-directed RNA polymerase [EC:2.7.7.48]
Potexvirus
  K26587 CP; Potexvirus coat protein
Potyvirus
  K26801 NIa-pro; Potyvirus nuclear-inclusion-a endopeptidase [EC:3.4.22.44]
Tobravirus
  K26588 CP; Tobravirus coat protein
Tymovirus
  K26589 CP; Tymovirus coat protein
Bovine viral diarrhea virus
  K26798 NS3; Bovine viral diarrhea virus 1 serine protease NS3 [EC:3.4.21.113 3.6.1.15 5.6.2.6]
Equine arteritis virus
  K26799 Nsp4; Equine arterivirus serine peptidase [EC:3.4.21.114]
Hepatitis D virus (Hepatitis delta virus)
  K27801 HDAg; Deltavirus delta antigen
Measles virus
  K19376 L; Morbillivirus RNA-directed RNA polymerase L [EC:2.7.7.48 3.6.1.- 2.7.7.88 2.1.1.375]
  K19378 H; Morbillivirus hemagglutinin glycoprotein
  K19379 F; Morbillivirus fusion glycoprotein F0
  K19380 N; Morbillivirus nucleoprotein
  K19381 M; Morbillivirus matrix protein
  K19377 P, P/V/C; Morbillivirus phosphoprotein
  K22280 C; measles protein C
Influenza virus
  K19389 PB1; Influenza virus RNA-directed RNA polymerase catalytic subunit [EC:2.7.7.48]
  K19253 HE, HEF; Influenza C virus hemagglutinin-esterase-fusion glycoprotein [EC:3.1.1.53]
  K19392 NA; Influenza A/B virus neuraminidase [EC:3.2.1.18]
  K19390 PA; Influenza virus polymerase acidic protein
  K19388 PB2; Influenza virus polymerase basic protein 2
  K19251 HA; Influenza A virus hemagglutinin
  K25160 HA1; Influenza A virus hemagglutinin HA1 chain
  K25161 HA2; Influenza A virus hemagglutinin HA2 chain
  K25502 HA; Influenza B virus hemagglutinin
  K19393 M1; Influenza A/B virus matrix protein 1
  K19394 M2; Influenza A virus matrix protein 2
  K25146 PA-X; Influenza A virus protein PA-X
  K19397 PB1F2; Influenza A virus protein PB1-F2
  K19396 NS1; Influenza A virus non-structural protein 1
  K19395 NEP, NS2; Influenza A virus nuclear export protein
  K22201 CM2; Influenza C virus CM2 channel family protein
  K19391 NP; Influenza virus nucleoprotein
Quaranjavirus
  K26278 PB1; Quaranjavirus RNA-directed RNA polymerase catalytic subunit [EC:2.7.7.48]
  K26281 PB2; Quaranjavirus polymerase basic protein 2
  K26282 PA; Quaranjavirus polymerase acidic protein
Thogotovirus
  K26279 P2; Thogotovirus RNA-directed RNA polymerase catalytic subunit [EC:2.7.7.48]
  K24591 GP; Thogotovirus envelope glycoprotein
Mammarenavirus
  K25303 L; Mammarenavirus RNA-directed RNA polymerase L [EC:2.7.7.48 3.1.-.-]
  K25301 N; Mammarenavirus nucleoprotein [EC:3.1.13.-]
  K24320 GPC; Old World arenavirus glycoprotein
  K25125 GP1; Old World arenavirus glycoprotein GP1
  K25319 GP2; Mammarenavirus glycoprotein GP2
  K25302 Z; Mammarenavirus RING finger protein Z
  K24322 GPC; New World clade A arenavirus glycoprotein
  K24321 GPC; New World clade B/D arenavirus glycoprotein
  K25122 GP1; New World clade B arenavirus glycoprotein GP1
  K24323 GPC; New World clade C arenavirus glycoprotein
Reptarenavirus
  K26277 L; Reptarenavirus RNA-directed RNA polymerase L [EC:2.7.7.48 3.1.-.-]
Lyssavirus
  K21316 L; Lyssavirus RNA-directed RNA polymerase L [EC:2.7.7.48 3.6.1.- 2.7.7.88 2.1.1.375]
  K25341 P; Lyssavirus phosphoprotein
  K25342 N; Lyssavirus nucleoprotein
  K26025 M; Lyssavirus matrix protein
  K24589 G; Lyssavirus glycoprotein
  K24590 G; Vesiculovirus glycoprotein
Novirhabdovirus
  K26276 L; Novirhabdovirus RNA-directed RNA polymerase L [EC:2.7.7.48 3.6.1.- 2.7.7.88 2.1.1.375]
Rhabdoviridae
  K26275 L; Rhabdoviridae RNA-directed RNA polymerase L [EC:2.7.7.48 3.6.1.- 2.7.7.88 2.1.1.375]
Ebolavirus
  K25333 L; Ebolavirus RNA-directed RNA polymerase L [EC:2.7.7.48 2.7.7.88 3.6.1.- 2.1.1.-]
  K25334 VP35; Ebolavirus polymerase cofactor VP35
  K25335 NP; Ebolavirus nucleoprotein
  K24534 GP; Ebolavirus envelope glycoprotein
  K27063 VP40; Ebolavirus matrix protein VP40
  K27064 VP30; Ebolavirus transcriptional activator VP30
  K27065 VP24; Ebolavirus membrane-associated protein VP24
Orthobunyavirus
  K25345 L; Peribunyaviridae RNA-directed RNA polymerase L [EC:2.7.7.48 3.1.-.-]
  K25346 N; Orthobunyavirus nucleoprotein
  K24572 GP; Orthobunyavirus envelopment polyprotein
  K27945 NSs; Orthobunyavirus non-structural protein NS-S
Henipavirus
  K26131 L; Henipavirus RNA-directed RNA polymerase L [EC:2.7.7.48 3.6.1.- 2.7.7.88 2.1.1.375]
  K24547 F; Henipavirus fusion glycoprotein F0
  K24957 G; Henipavirus glycoprotein G
Respirovirus
  K25521 L; Respirovirus RNA-directed RNA polymerase L [EC:2.7.7.48 3.6.1.- 2.7.7.88 2.1.1.375]
  K19247 HN; Respirovirus hemagglutinin-neuraminidase [EC:3.2.1.18]
  K25339 P; Respirovirus phosphoprotein
  K25340 N; Respirovirus nucleoprotein
  K24549 F; Rubulavirus fusion glycoprotein F0
  K24548 F; Respirovirus fusion glycoprotein F0
Orthorubulavirus
  K26132 L; Orthorubulavirus/Pararubulavirus RNA-directed RNA polymerase L [EC:2.7.7.48 3.6.1.- 2.7.7.88 2.1.1.375]
Human respiratory syncytial virus (Human orthopneumovirus)
  K26133 L; Pneumoviridae RNA-directed RNA polymerase L [EC:2.7.7.48 3.6.1.- 2.7.7.88 2.1.1.375]
  K27581 N; Pneumoviridae nucleoprotein
  K22613 vCX3C; RSV chemokine CX3C homolog
Human metapneumovirus
  K19261 F; Pneumoviridae fusion glycoprotein F0
Hantaviridae
  K26134 L; Hantaviridae RNA-directed RNA polymerase L [EC:2.7.7.48 3.1.-.-]
  K26526 N; Hantaviridae nucleoprotein [EC:3.1.-.-]
  K24571 GP; Orthohantavirus envelopment polyprotein
  K27946 NSs; Orthohantavirus non-structural protein NS-S
Crimean-Congo hemorrhagic fever virus (Crimean-Congo hemorrhagic fever orthonairovirus)
  K25347 L; Orthonairovirus RNA-dependent RNA polymerase L [EC:2.7.7.48 3.4.19.12]
  K25348 N; Orthonairovirus nucleoprotein
  K24573 GP; Orthonairovirus envelopment polyprotein
Phenuiviridae
  K26694 L; Phenuiviridae RNA-directed RNA polymerase L [EC:2.7.7.48 3.1.-.-]
  K26695 NP; Phenuiviridae nucleocapsid protein
  K24859 GP; Phenuiviridae envelopment polyprotein
  K27943 NSs; Bandavirus non-structural protein NS-S
  K27944 NSs; Phlebovirus non-structural protein NS-S
Marburg marburgvirus
  K25336 L; Marburgvirus RNA-directed RNA polymerase L [EC:2.7.7.48 2.7.7.88 3.6.1.- 2.1.1.-]
  K25337 VP35; Marburgvirus polymerase cofactor VP35
  K25338 NP; Marburgvirus nucleoprotein
  K24535 GP; Marburgvirus envelope glycoprotein
  K27066 VP40; Marburgvirus matrix protein VP40
  K27067 VP30; Marburgvirus transcriptional activator VP30
  K27068 VP24; Marburgvirus membrane-associated protein VP24
Lloviu cuevavirus
  K24533 GP2; Cuevavirus envelope glycoprotein 2
Borna disease virus
  K21924 L; Bornaviridae RNA-directed RNA polymerase L [EC:2.7.7.48]
Avian avulavirus
  K24545 F; Avulavirus fusion glycoprotein F0
Obodhiang virus
  K24588 G; Ephemerovirus glycoprotein
Tospoviridae
  K26280 L; Tospoviridae RNA-directed RNA polymerase L [EC:2.7.7.48 3.1.-.-]

dsDNA viruses
Human herpes simplex virus 1/2
  K19448 UL39; Simplexvirus ribonucleoside-diphosphate reductase large subunit [EC:1.17.4.1]
  K25235 UL52; Simplexvirus DNA primase [EC:2.7.7.-]
  K19439 US3; Simplexvirus serine/threonine-protein kinase US3 [EC:2.7.11.1]
  K19440 UL13; Simplexvirus serine/threonine-protein kinase UL13 [EC:2.7.11.1]
  K19447 UL41; Simplexvirus virion host shutoff protein [EC:3.1.27.-]
  K26512 UL12; Simplexvirus alkaline nuclease [EC:3.1.-.-]
  K26513 UL2; Simplexvirus uracil-DNA glycosylase [EC:3.2.2.27]
  K26021 UL37; Herpesviridae inner tegument protein [EC:3.5.1.- 3.5.1.44]
  K25237 UL5, HELI; Simplexvirus DNA replication helicase [EC:5.6.2.3]
  K19441 US1; Simplexvirus transcriptional regulator ICP22
  K19445 ICP4, RS1; Simplexvirus major viral transcription factor ICP4
  K19437 RL1; Simplexvirus neurovirulence factor ICP34.5
  K19443 UL54; Simplexvirus mRNA export factor
  K19436 ICP0, RL2; Simplexvirus E3 ubiquitin-protein ligase ICP0
  K25236 UL8; Simplexvirus DNA helicase/primase complex-associated protein
  K25238 UL42; Simplexvirus DNA polymerase processivity factor
  K19438 US11; Simplexvirus RNA-binding protein
  K19442 ICP8, DBP, UL29; Simplexvirus major DNA-binding protein
  K21501 UL9; Alphaherpesvirinae replication origin-binding protein
  K23212 UL46; Simplexvirus tegument protein VP11/12
  K19444 UL48; Simplexvirus tegument protein VP16
  K26023 UL51; Herpesviridae tegument protein UL51
  K19255 gB; Herpesviridae envelope glycoprotein B
  K19256 gC; Simplexvirus envelope glycoprotein C
  K19264 gD; Simplexvirus envelope glycoprotein D
  K24958 gE, US8; Herpesviridae envelope glycoprotein E
  K19434 gH, UL22; Simplexvirus envelope glycoprotein H
  K26024 gI, US7; Herpesviridae envelope glycoprotein I
  K26028 gJ, US5; Simplexvirus envelope glycoprotein J
  K26027 gK, UL53; Herpesviridae envelope glycoprotein K
  K19435 gL, UL1; Simplexvirus envelope glycoprotein L
  K19257 gM, UL10; Herpesviridae envelope glycoprotein M
  K26026 gN, UL49.5; Simplexvirus envelope glycoprotein N
  K26022 UL7; Herpesviridae cytoplasmic envelopment protein 1
  K26014 VP5, UL19; Herpesviridae major capsid protein
  K26015 VP19C, UL38; Herpesviridae triplex capsid protein 1
  K26016 VP23, UL18; Herpesviridae triplex capsid protein 2
  K26017 UL17; Herpesviridae capsid vertex component 1
  K26018 UL25; Herpesviridae capsid vertex component 2
  K26019 VP26, UL35; Herpesviridae small capsomere-interacting protein
  K26020 UL6; Herpesviridae portal protein
  K19446 US12; Simplexvirus ICP47 protein
Epstein-Barr virus (Human herpesvirus 4)
  K25244 BSLF1; Lymphocryptovirus DNA primase [EC:2.7.7.-]
  K19455 BGLF4; Lymphocryptovirus serine/threonine-protein kinase BGLF4 [EC:2.7.11.1]
  K26508 BGLF5; Lymphocryptovirus shutoff alkaline exonuclease [EC:3.1.-.-]
  K22972 BPLF1; Lymphocryptovirus large tegment protein deneddylase [EC:3.4.19.12]
  K25930 assemblin; Herpesviridae assemblin [EC:3.4.21.97]
  K26507 BVRF2; Lymphocryptovirus capsid scaffolding protein [EC:3.4.21.97]
  K25246 BBLF4, HELI; Lymphocryptovirus DNA replication helicase [EC:5.6.2.-]
  K25247 BMRF1; Lymphocryptovirus DNA polymerase processivity factor
  K25245 BBLF2/3; Lymphocryptovirus DNA helicase/primase complex-associated protein
  K25248 BALF2, DBP; Lymphocryptovirus major DNA-binding protein
  K21533 vIL10; Herpesviridae/Poxviridae viral interleukin 10
  K22974 BNLF2A; Lymphocryptovirus protein BNLF2a
  K19461 EBNA1, BKRF1; Lymphocryptovirus nuclear antigen 1
  K19457 EBNA2; Lymphocryptovirus nuclear antigen 2
  K21855 EBNA3, EBNA3A; Lymphocryptovirus nuclear antigen 3
  K21856 EBNA4, EBNA3B; Lymphocryptovirus nuclear antigen 4
  K19458 EBNA6, EBNA3C; Lymphocryptovirus nuclear antigen 6
  K19456 EBNALP; Lymphocryptovirus nuclear antigen leader protein
  K19459 LMP1; Lymphocryptovirus latent membrane protein 1
  K19460 LMP2A; Lymphocryptovirus latent membrane protein 2A
  K23074 LMP2B; Lymphocryptovirus latent membrane protein 2B
  K19454 BMLF1; Lymphocryptovirus mRNA export factor ICP27
  K19463 BHRF1; Lymphocryptovirus apoptosis regulator BHRF1
  K19462 BZLF1; Lymphocryptovirus trans-activator protein BZLF1
  K24585 BZLF2; Lymphocryptovirus glycoprotein 42
  K19453 BBRF2; Lymphocryptovirus virion egress protein UL7
  K21532 BNRF1; Orthoherpesviridae tegument protein
  K19450 BLLF1; Lymphocryptovirus envelope glycoprotein GP350
  K22973 BARF1; Lymphocryptovirus secreted protein BARF1
  K22975 BILF1; Lymphocryptovirus G-protein coupled receptor BILF1
  K19451 gH; Lymphocryptovirus envelope glycoprotein H
  K19452 gL; Lymphocryptovirus envelope glycoprotein L
Human cytomegalovirus (Human herpesvirus 5)
  K25239 UL70; Cytomegalovirus DNA primase [EC:2.7.7.-]
  K26102 UL97; Cytomegalovirus serine/threonine protein kinase UL97 [EC:2.7.11.1]
  K21078 UL80; Cytomegalovirus capsid scaffolding protein [EC:3.4.21.97]
  K25241 UL105, HELI; Cytomegalovirus DNA replication helicase [EC:5.6.2.-]
  K26103 TRM1, UL56; Cytomegalovirus tripartite terminase subunit 1
  K26104 TRM2, UL51; Cytomegalovirus tripartite terminase subunit 2
  K26105 TRM3, UL89; Cytomegalovirus tripartite terminase subunit 3
  K21046 UL146; HCMV chemokine vCXCL1
  K22782 UL33; Cytomegalovirus G-protein coupled receptor UL33
  K21043 UL16; HCMV immunoevasion protein
  K21047 UL144; HCMV TNF alpha-like receptor UL144
  K21041 UL7_8; HCMV CEACAM1-like protein
  K21042 UL11; HCMV protein UL11
  K21044 UL40; HCMV protein UL40
  K21049 UL141; Cytomegalovirus protein UL141
  K22780 UL26; Cytomegalovirus tegument protein UL26
  K22779 UL82; Cytomegalovirus tegument protein pp71
  K21045 UL83; Cytomegalovirus tegument protein UL83
  K25242 UL44; Cytomegalovirus DNA polymerase processivity factor
  K25240 UL102; Cytomegalovirus DNA helicase/primase complex-associated protein
  K25243 UL57, DBP; Cytomegalovirus major DNA-binding protein
  K22784 UL22A; HCMV glycoprotein UL22A
  K21050 US2; HCMV unique short US2 glycoprotein
  K21051 US10; HCMV unique short US10 glycoprotein
  K22787 US3; HCMV membrane glycoprotein US3
  K22785 US6; HCMV membrane glycoprotein US6
  K22786 US11; HCMV membrane glycoprotein US11
  K21048 UL142; HCMV membrane glycoprotein UL142
  K22783 US27; HCMV envelope glycoprotein US27
  K22781 US28; HCMV envelope protein US28
  K22773 gB, UL55; Betaherpesvirinae envelope glycoprotein B
  K25798 gO, UL74; Cytomegalovirus envelope glycoprotein O
  K22777 gH, UL75; Cytomegalovirus envelope glycoprotein H
  K22778 gL, UL115; Cytomegalovirus envelope glycoprotein L
  K25799 UL130; Cytomegalovirus envelope glycoprotein UL130
  K25800 UL131A; Cytomegalovirus envelope glycoprotein UL131A
  K22789 UL37; UL37 HCMV immediate early glycoprotein
  K22774 UL123; HCMV immediate-early protein 1
  K22775 UL122; Cytomegalovirus viral transcription factor IE2
  K22788 UL36; Cytomegalovirus viral inhibitor of caspase-8-induced apoptosis
  K22776 UL38; Cytomegalovirus apoptosis inhibitor UL38
Human herpesvirus 6
  K25249 U43; Roseolovirus DNA primase [EC:2.7.7.-]
  K25251 U77, HELI; Roseolovirus DNA replication helicase [EC:5.6.2.-]
  K25252 U27; Roseolovirus DNA polymerase processivity factor
  K25250 U74; Roseolovirus DNA helicase/primase complex-associated protein
  K25253 U41, DBP; Roseolovirus major DNA-binding protein
  K23392 vCCL4a, U83; HHV6 CCRs chemokine agonist
  K21040 vCCL4b, U83; HHV6 CCR2 chemokine agonist
  K23431 HHV6-U12; HHV6 CC-chemokine receptor U12
  K23433 HHV6-U51; HHV6 G-protein coupled receptor homolog U51
  K24959 gH; HHV6A/B envelope glycoprotein H
  K24960 gL; HHV6A/B envelope glycoprotein L
  K24961 gQ, U100; HHV6A/B glycoprotein Q
Human herpesvirus 7
  K23432 HHV7-U12; HHV7 CC-chemokine receptor U12
  K23434 HHV7-U51; HHV7 G-protein coupled receptor homolog U51
Kaposi's sarcoma-associated herpesvirus (Human herpesvirus 8)
  K21665 MIR1, K3; KSHV E3 ubiquitin-protein ligase MIR1 [EC:2.3.2.36]
  K21666 MIR2, K5; KSHV E3 ubiquitin-protein ligase MIR2 [EC:2.3.2.36]
  K26514 ORF36; Rhadinovirus serine/threonine protein kinase [EC:2.7.11.1]
  K21670 vIL6, K2; KSHV interleukin 6
  K21667 vGPCR; KSHV G-protein coupled receptor
  K21664 vLANA, ORF73; KSHV latency-associated nuclear antigen
  K21663 vCyclin, ORF72; KSHV cyclin homolog
  K21660 vBCL2, ORF16; KSHV apoptosis regulator BCL2 homolog
  K21653 vIRF1, K9; KSHV interferon regulatory factor-like protein 1
  K21654 vIRF2, K11; KSHV interferon regulatory factor-like protein 2
  K21652 vIRF3; KSHV interferon regulatory factor-like protein 3
  K21858 vIRF4, K10; KSHV interferon regulatory factor-like protein 4

Name of this hierarchy: Viral Proteins
KEGG BRITE hierarchy ko03200
